Relations of Homo sapiens CLDN7 in PhosphoSitePlus, through Pathway Commons

CLDN7 has its phosphorylation controlled by PRKCA [PMID 22617229, 23433123]; WNK4 [PMID 17651736, 22617229, 23433123, 23911959, 24719451].